A biosynthetic gene cluster
Organism: Runella limosa DSM 17973 (NCBI taxon 370978)
Biosynthetic class: ribosomal, RiPP (RiPP type Lanthipeptide)
Locus: GCA_000482465.1, positions 73222-81132. Evidence linking the locus to the compound: Heterologous expression [doi:10.1038/s41467-022-33890-w]; Heterologous expression [doi:10.1039/D2SC06597E]
Annotation: completeness complete, quality low, entry retired (Invalid locus information GCA_000482465.1).

References: doi:10.1038/s41467-022-33890-w, doi:10.1039/D2SC06597E, doi:10.1039/d2sc06597e

This cluster makes RuiA (MIBiG BGC0003039).

Compounds
RuiA: also called Lani-101; C131H196N36O42S4, 7213.1000 Da; class Macrocyclic; moieties dehydroamino acids, Lanthionine linkages, Glutathione adducts; structure evidence: Mass spectrometry [doi:10.1038/s41467-022-33890-w]; Chemical derivatisation [doi:10.1038/s41467-022-33890-w]; Mass spectrometry [doi:10.1039/d2sc06597e]; Chemical derivatisation [doi:10.1039/d2sc06597e]